Reaction: 4-hydroxyphenylpyruvate:oxygen oxidoreductase (decarboxylating)
KEGG reaction R05778

[Equation]
3-(4-Hydroxyphenyl)pyruvate + Oxygen <=> 4-Hydroxymandelate + CO2

[Compounds]
  Oxygen (C00007, O2)
  CO2 (C00011, CO2)
  3-(4-Hydroxyphenyl)pyruvate (C01179, C9H8O4)
  4-Hydroxymandelate (C11527, C8H8O4)

[Substrate-product pairs]
  3-(4-Hydroxyphenyl)pyruvate / 4-Hydroxymandelate (RC01471)

[Enzymes]
  4-hydroxymandelate synthase (EC 1.13.11.46)

[Cross-references]
  RHEA: 21379
